Text mining of the figure suggests these Homo sapiens genes: SMAD7, SPRED2, ACE, ZDHHC3, ABCA3, DAD1, MFAP1, RBM24, RPS20, DNASE1L2, NELL2, SOX9, PAQR9, TTC14, EXO1, ZNRF1, CDK1, CHMP1A, ZNF652, RXRB, RPS10, BRCA1, MYT1, H2AX, USP1, ATR, ATRIP

Caption: The most significant canonical pathway from the gene list obtained from the esciptalpram versus control analysis. The network includes objects corresponding to the uploaded gene list and other molecules that interact with them and with each other in canonical pathways. The pathway consists of 138 uploaded (seed) genes of which 127 interact directly with the apoptotic signaling by c‐MYC. [Color figure can be viewed at wileyonlinelibrary.com].
Paper: Highly polygenic architecture of antidepressant treatment response: Comparative analysis of SSRI and NRI treatment in an animal model of depression. Karim Malki, et al. Am J Med Genet B Neuropsychiatr Genet. 2017 Apr;174(3):235-250. PMC5434854, F6
Pathway figure: Most significant canonical pathway from the gene list obtained from the esciptalpram versus control analysis
